Adgre1 (MGI:MGI:106912)
GO-CAM causal activity model. Organism: Mus musculus.

Other statements:
- Adgre1 (located in cell periphery) [PMID 21464233]
- Adgre1 (located in external side of plasma membrane (part of blood cell; part of blood)) [PMID 10943842]
- Adgre1 (located in external side of plasma membrane (part of macrophage)) [PMID 12163569]
- Adgre1 (located in external side of plasma membrane) [PMID 11911824]
- Adgre1 (located in plasma membrane (part of liver sinusoid; part of Kupffer cell)) [PMID 23762286]